2,2-(2-chlorophenyl-4'-chlorophenyl)-1,1-dichloroethene
organism not stated, Comparative Toxicogenomics Database, MeSH C054919

2,2-(2-chlorophenyl-4'-chlorophenyl)-1,1-dichloroethene results in increased expression of mRNA:
- ABCB1, ABCC2, ABCG2, CYP1A1, CYP1A2, UGT1A3, UGT1A9, UGT2B7 (PMID 25542188)

2,2-(2-chlorophenyl-4'-chlorophenyl)-1,1-dichloroethene results in decreased activity of protein:
- CYP2C19, CYP2D6, CYP3A4 (PMID 25542188)

2,2-(2-chlorophenyl-4'-chlorophenyl)-1,1-dichloroethene results in increased expression of protein:
- ABCB1 (PMID 25542188)

2,2-(2-chlorophenyl-4'-chlorophenyl)-1,1-dichloroethene results in increased activity of protein:
- NR1I2 (PMID 25542188)
